EC 1.14.19.32: palmitoyl-CoA 14-(E/Z)-desaturase (BRENDA)
Synonyms: DELTA14 desaturase, DELTA14-desaturase

Protein:
- Ostrinia furnacalis, Ostrinia nubilalis, Cadra cautella, Choristoneura parallela [Sakai 2009, Xue 2007, Antony 2015, Liu 2004]
- Q8WQP9; Ostrinia furnacalis [Liu 2004]
- Q8WSZ4; Ostrinia nubilalis [Roelofs 2002, Liu 2004]

Reaction and mechanism:
- palmitoyl-CoA + 2 ferrocytochrome b5 + O2 + 2 H+ = (14E)-hexadec-14-enoyl-CoA + 2 ferricytochrome b5 + 2 H2O ((2)); Ostrinia nubilalis [Roelofs 2002]
- palmitoyl-CoA + 2 ferrocytochrome b5 + O2 + 2 H+ = (14Z)-hexadec-14-enoyl-CoA + 2 ferricytochrome b5 + 2 H2O ((1)); Ostrinia nubilalis [Roelofs 2002]

Substrates and products:
- palmitoyl-CoA + 2 ferrocytochrome b5 + O2 + 2 H+ -> (14E)-hexadec-14-enoyl-CoA + 2 ferricytochrome b5 + 2 H2O (DELTA14 and DELTA9 desaturation to generate Z9,E12-14:acyl); Cadra cautella [Antony 2015]
- palmitoyl-CoA + 2 ferrocytochrome b5 + O2 + 2 H+ -> (14E)-hexadec-14-enoyl-CoA + 2 ferricytochrome b5 + 2 H2O (the enzyme expressed in a baculovirus insect cell system produces a mixture of E and Z isomers); Ostrinia nubilalis [Roelofs 2002]
- palmitoyl-CoA + 2 ferrocytochrome b5 + O2 + 2 H+ -> (14Z)-hexadec-14-enoyl-CoA + 2 ferricytochrome b5 + 2 H2O (the enzyme expressed in a baculovirus insect cell system produces a mixture of E and Z isomers); Ostrinia nubilalis [Roelofs 2002]

Function:
- evolution (origin and evolution of the DELTA14 desaturase, phylogenetic analysis and tree, detailed overview); Cadra cautella [Antony 2015]
- metabolism (the enzyme is involved in biosynthesis of (Z)-12- and (E)-12-tetradecenyl acetates); Ostrinia furnacalis [Sakai 2009]
- metabolism (the enzyme is involved in the sex pheromone biosynthetic pathway. Two pathways exist, both initiate from C16:acyl-CoA, with one involving DELTA14 and DELTA9 desaturation to generate Z9,E12-14:acyl, and the other involving the chain shortening of C16:acyl-CoA to C14:acyl-CoA, followed by DELTA12 and DELTA9 desaturation to generate Z9,E12-14:acyl-CoA. Then, a final reduction and acetylation generates Z9,E12-14:OAc, overview. Desaturases introduce a double bond into the fatty acyl carbon chain, with strict regio- and stereo-selectivity); Cadra cautella [Antony 2015]
- physiological function (the enzyme is involved in the synthesis of pheromone compound (Z,E)-9,12-tetradecadienyl acetate from pheromone precursor palmitoyl-CoA); Cadra cautella [Antony 2015]

Source tissue:
- fat body; Ostrinia nubilalis, Choristoneura parallela, Ostrinia furnacalis [Liu 2004]

Cloning:
- expression in a baculovirus insect cell system; Ostrinia nubilalis [Roelofs 2002]
- sequence comparions, phylogenetic analysis; Ostrinia nubilalis, Choristoneura parallela, Ostrinia furnacalis [Liu 2004]
- transcriptome analysis, overview; Cadra cautella [Antony 2015]

Names used:
- DELTA14 desaturase; Ostrinia furnacalis, Ostrinia nubilalis, Choristoneura parallela [Xue 2007, Roelofs 2002, Liu 2004]
- DELTA14-desaturase; Ostrinia furnacalis, Cadra cautella [Sakai 2009, Antony 2015]

References:
[Sakai 2009] Sakai, R.; Fukuzawa, M.; Nakano, R.; Tatsuki, S.; Ishikawa, Y. Alternative suppression of transcription from two desaturase genes is the key for species-specific sex pheromone biosynthesis in two Ostrinia moths (2009), Insect Biochem. Mol. Biol., 39, 62-67.
[Xue 2007] Xue, B.; Rooney, A.P.; Kajikawa, M.; Okada, N.; Roelofs, W.L. Novel sex pheromone desaturases in the genomes of corn borers generated through gene duplication and retroposon fusion (2007), Proc. Natl. Acad. Sci. USA, 104, 4467-4472.
[Roelofs 2002] Roelofs, W.L.; Liu, W.; Hao, G.; Jiao, H.; Rooney, A.P.; Linn, C.E., Jr. Evolution of moth sex pheromones via ancestral genes (2002), Proc. Natl. Acad. Sci. USA, 99, 13621-13626.
[Antony 2015] Antony, B.; Soffan, A.; Jakse, J.; Alfaifi, S.; Sutanto, K.; Aldosari, S.; Aldawood, A.; Pain, A. Genes involved in sex pheromone biosynthesis of Ephestia cautella, an important food storage pest, are determined by transcriptome sequencing (2015), BMC Genomics, 16, 532-557.
[Liu 2004] Liu, W.; Rooney, A.; Xue, B.; Roelofs, W. Desaturases from the spotted fireworm moth () shed light on the evolutionary origins of novel moth sex pheromone desaturases (2004), Gene, 342, 303-311.